# Maintenance_of_lens_transparency
Type: phenotype
Organism: Homo sapiens
Identifier: SIGNOR-PH65

Curated causal relations that act on it:
- CRYAA (Alpha-crystallin A chain) up-regulates Maintenance_of_lens_transparency (phenotype) (indirect).
  Evidence (PMID 22982024; Homo sapiens): Aberrant protein interactions can lead to aggregation and insolubilization, such as occurs during cataract formation. Deamidation, a prevalent age-related modification in the lens of the eye, decreases stability of the major lens proteins, crystallins. Deamidation did not disrupt specific αA/βB2 interactions but favored aggregation before complex formation with αA. We conclude that deamidation contributes to cataract formation through destabilization of crystallins before they can be rescued by α-crystallin.
- CRYBB2 (Beta-crystallin B2) up-regulates Maintenance_of_lens_transparency (phenotype) (indirect).
  Evidence (PMID 16319073; Homo sapiens): At high concentrations or in the lens, βB2-crystallin forms hetero-oligomers with other β-crystallins. These oligomeric β-crystallins further participate in the formation of a supramolecular assembly that is important in lens function-lens transparency.
- CRYGC (Gamma-crystallin C) up-regulates Maintenance_of_lens_transparency (phenotype) (indirect).
  Evidence (PMID 10521291; Homo sapiens): The γ-crystallin proteins are tightly folded in two domains with no free loops. It is possible that the R58H mutation destabilizes the contact between lens-fiber cells, which is critical for the maintenance of lens transparency. Improper folding of CRYGD, the most abundantly expressed γ-crystallin in the lens, could well cause protein aggregation and lens opacification.
- CRYGD (Gamma-crystallin D) up-regulates Maintenance_of_lens_transparency (phenotype) (indirect).
  Evidence (PMID 10521291; Homo sapiens): The γ-crystallin proteins are tightly folded in two domains with no free loops. It is possible that the R58H mutation destabilizes the contact between lens-fiber cells, which is critical for the maintenance of lens transparency. Improper folding of CRYGD, the most abundantly expressed γ-crystallin in the lens, could well cause protein aggregation and lens opacification.
- CRYGS (Gamma-crystallin S) up-regulates Maintenance_of_lens_transparency (phenotype) (indirect).
  Evidence (PMID 10521291; Homo sapiens): The γ-crystallin proteins are tightly folded in two domains with no free loops. It is possible that the R58H mutation destabilizes the contact between lens-fiber cells, which is critical for the maintenance of lens transparency. Improper folding of CRYGD, the most abundantly expressed γ-crystallin in the lens, could well cause protein aggregation and lens opacification.